ALK and ROS1 as targeted therapy paradigms and clinical implications to overcome crizotinib resistance
ALK and ROS1 as targeted therapy paradigms and clinical implications to overcome crizotinib resistance. Mingxiang Ye, et al. Oncotarget. 2016 Mar 15;7(11):12289-12304. PMC4914285

A. The presence of “gatekeeper” L1196M resistance mutation hinders crizotinib binding to the ATP binding domain of ALK kinase, which sustains the downstream PI3K/Akt, MAPK/Erk and Jak/Stat signaling in the presence of crizotinib. B. The activation of bypass EGFR and c-kit pathway rescues the PI3K/Akt, MAPK/Erk and Jak/Stat signaling, downstream of EML4-ALK variant 1 fusion protein.

Possible Homo sapiens genes, matched automatically to the figure's text: MAPK9, PIK3R4, JAK2, JAK1, STAT1, MTOR, STAT4, AKT3, JAK3, TYK2, AKT2, MAPK8, MAPK11, MAPK1, STAT3, MAPK3, STAT5A, AKT1, STAT6, MAPK10, PIK3R5, PIK3CD, PIK3CG, PIK3R3, STAT2, MAPK14, MAPK12, PIK3R6, STAT5B, MAPK13, PIK3CA, PIK3CB
